MNXR132238: 23S rRNA (adenine(2085)-N(6))-dimethyltransferase

Reaction: 2 S-adenosyl-L-homocysteine (MNXM1102167) + 23S rRNA containing N6-dimethyladenine (MNXM166026) = 2 (S)-S-adenosyl-L-methionine (MNXM1363766) + a 23S rRNA (MNXM14418)
Not balanced or not checked.
Compounds:
- S-adenosyl-L-homocysteine (MNXM1102167; chebi:57856), C14H20N6O5S, charge 0, SMILES NC1=NC=NC2=C1N=CN2[C@@H]1O[C@H](CSCC[C@H]([NH3+])C(=O)[O-])[C@@H](O)[C@H]1O
- 23S rRNA containing N6-dimethyladenine (MNXM166026; sabiorkM:29160)
- (S)-S-adenosyl-L-methionine (MNXM1363766; chebi:142094), C15H23N6O5S, charge 1, SMILES C[S@@+](CC[C@H]([NH3+])C(=O)[O-])C[C@H]1O[C@@H](N2C=NC3=C2N=CN=C3N)[C@H](O)[C@@H]1O
- a 23S rRNA (MNXM14418; metacycM:23S-rRNAs)
EC numbers: 2.1.1.184 (23S rRNA (adenine(2085)-N(6))-dimethyltransferase)

The same reaction in each source database:
- SABIO-RK 13685: 2 S-Adenosyl-L-methionine + 23S rRNA = 2 S-Adenosyl-L-homocysteine + 23S rRNA containing N6-dimethyladenine
